YtrA regulon
Roseburia intestinalis L1-82, RegPrecise 3

Biological process: Multidrug resistance; Multidrug efflux; Antibiotic resistance
Regulator family: GntR/Others
Regulator locus tag: ROSINTL182_02006
Regulog: YtrA - Clostridia-3
Regulator type: Transcription factor
Size: 3 genes in 1 operons
Method: comparative genomics reconstruction; positions are relative to the first gene's start codon

Regulated operons:
- ytrA-ytrB-ytrD. Site: GACCGTATGATAGAAAATAGTACGGTT at -49 (score 4.9). Genes: ytrA (ROSINTL182_02006): Transcriptional regulator, GntR family; ytrB (ROSINTL182_02007): ABC-type multidrug transport system, ATPase component; ytrD (ROSINTL182_02008): ABC-type transport system, permease component.
